Chlorophyll biosynthesis (light-independent) in Angiopteris evecta (Mule's foot fern) (Polypodium evectum)

Class: Porphyrin-containing compound metabolism

Member: Light-independent protochlorophyllide reductase subunit B, gene chlB, UniProt A2T312, EC 1.3.7.7
  chlorophyllide a + oxidized 2[4Fe-4S]-[ferredoxin] + 2 ADP + 2 phosphate = protochlorophyllide a + reduced 2[4Fe-4S]-[ferredoxin] + 2 ATP + 2 H2O [RHEA:28202]
  Cofactors: [4Fe-4S] cluster
  Location: Plastid, chloroplast
  Function: Component of the dark-operative protochlorophyllide reductase (DPOR) that uses Mg-ATP and reduced ferredoxin to reduce ring D of protochlorophyllide (Pchlide) to form chlorophyllide a (Chlide). This reaction is light-independent. The NB-protein (ChlN-ChlB) is the catalytic component of the complex.
  Evidence for the pathway: by sequence model
Member: Light-independent protochlorophyllide reductase iron-sulfur ATP-binding protein, gene chlL, UniProt A2T392, EC 1.3.7.7
  chlorophyllide a + oxidized 2[4Fe-4S]-[ferredoxin] + 2 ADP + 2 phosphate = protochlorophyllide a + reduced 2[4Fe-4S]-[ferredoxin] + 2 ATP + 2 H2O [RHEA:28202]
  Cofactors: [4Fe-4S] cluster
  Location: Plastid, chloroplast
  Evidence for the pathway: by sequence model
Member: Light-independent protochlorophyllide reductase subunit N, gene chlN, UniProt A2T391, EC 1.3.7.7
  chlorophyllide a + oxidized 2[4Fe-4S]-[ferredoxin] + 2 ADP + 2 phosphate = protochlorophyllide a + reduced 2[4Fe-4S]-[ferredoxin] + 2 ATP + 2 H2O [RHEA:28202]
  Cofactors: [4Fe-4S] cluster
  Location: Plastid, chloroplast
  Evidence for the pathway: by sequence model
